Organism: Clostridium beijerincki NCIMB 8052
Source: RegPrecise 3
Regulator type: Transcription factor
Regulation mode: repressor
Size: 10 genes in 6 operons
Method: comparative genomics reconstruction; positions are relative to the first gene's start codon

Regulated operons:
- CAC1592. Site: TAAATGCAAATACATTGCAACAA at -33 (score 5.5). Genes: CAC1592 (Cbei_3261): ABC transporter, permease protein.
- znuA. Site: CAAATGCAAATCAGATGCAAACT at -34 (score 5.1). Genes: znuA (Cbei_0477): Zinc ABC transporter, periplasmic-binding protein ZnuA.
- znuA. Site: CAAATGCAAATCGTATGCATGTG at -34 (score 5.6). Genes: znuA (Cbei_4668): Zinc ABC transporter, periplasmic-binding protein ZnuA.
- znuC-znuB. Site: CTATTGCAAATTATTTGCATTTG at -60 (score 6.4). Genes: znuC (Cbei_4334): Zinc ABC transporter, ATP-binding protein ZnuC; znuB (Cbei_4335): Zinc ABC transporter, inner membrane permease protein ZnuB.
- fld-CAC0588. Site: TAATTGAGAATGATTTTCAAAAT at -53 (score 5.6). Genes: fld (Cbei_2410): Flavodoxin; CAC0588 (Cbei_2411): conserved hypothetical protein.
- feoA-feoA2-feoB. Sites: TCATTGAAAATCATTTTCAATGA at -168 (score 5.4); TTAATTAAAATCATTATCAATTG at -112 (score 5.4). Genes: feoA (Cbei_4198): ferrous iron transport protein A; feoA2 (Cbei_4197): Ferrous iron transport protein A; feoB (Cbei_4196): Ferrous iron transport protein B.

Regulon: Zur regulon
Biological process: Zinc homeostasis
Effector: Zinc ion, (Zn2+)
Regulator family: FUR
Regulator locus tag: Cbei_1336
Regulog: Zur - Clostridia-1
